hsa-miR-1307-3p
Homo sapiens, miRTarBase

Content: experimentally tested microRNA to target interactions; genes are those of the organism named

Weak evidence from CLASH, PMID 23622248 (13):
RPS28, SNRPA, SPINDOC, DOCK7, YBX1, SF3B5, PPIA, ACTB, TNRC18, SHANK2, NEK6, PHLPP1, ACTG1

Weak evidence from HITS-CLIP, PMID 19536157 (4):
- GMDS (GDP-mannose 4,6-dehydratase)
- PCDHA6 (protocadherin alpha 6)
- THBS2 (thrombospondin 2)
- VPS18 (VPS18 core subunit of CORVET and HOPS complexes)

Weak evidence from HITS-CLIP, PMID 23313552 (4):
HOOK3, IL6R, MRPL37, SLC35E1

Weak evidence from HITS-CLIP, PMID 23824327 (187):
OXA1L, CIAO1, LRIG2, CDKN3, GATA6, KLHL7, C8orf17, PACS1, TSPAN6, ESF1, TIMM29, HINFP, FMN1, ITIH5, TIPE1, METTL14, ZNF284, ZNF485, ZNF207, KIAA1614, ZNF655, ITPRIPL1, GLYAT, HSD17B12, RAB10,
MAVS, RSPH3, SWSAP1, NKAP, CNKSR3, SLC60A2, ATG14, SYNRG, MRPL36, CCS, FXN, VSTM4, CAVIN4, PRPF4, VSIG2, HPSE, SLC43A2, HMGB1, ZNF652, TPGS1, PIAS4, CENPBD1P, TECPR1, POC1A, MCTS1,
DSG3, MRI1, COA8, FMC1-LUC7L2, ZNF430, ENSA, PLEKHM3, RSBN1L, IRF1, MAPK1, NPTXR, RAB27A, DIP2A, ZNF417, LINC00598, KDM5A, TMIGD2, ZBTB25, GINM1, PNMA8A, CCR6, ST3GAL2, SMG1, ZBTB43, TUBD1,
RAB40B, MELK, ZNF841, STXBP2, LIMS1, CCDC142, LDLR, ISG20L2, KCNJ6, NQO2, C6orf132, ZNF439, ABHD2, DNAJC22, ZNF561, ZNF85, YIPF5, ACSL6, SGO1, EXOSC10, DNAAF10, IL10RB, GK5, VSIG1, CDK4,
TRIM72, SLC25A51, RNF11, ZNF419, KCMF1, TAS2R5, ARHGEF39, PSMB5, PEX5L, LINC02902, TPCN2, PDLIM3, PROSER2, SLC10A6, C17orf75, C3, SMYD4, TRMT10B, PI4K2B, G6PC1, HEYL, HS3ST1, ZNF682, BMERB1, FGFR1,
KRABD2, SP110, CDC14B, DENND5B, ZFP82, PPP5D1P, SEMA3E, OGFOD1, H2AC12, GSTM3, PNPT1, MAP7, GARIN1A, UGGT1, DNAJC28, ERGIC1, SRARP, MED7, PEX26, LUC7L2, AKR1D1, GNB4, SCO1, PSMB2, ERAP2,
ZNF333, VEZT, FAM120AOS, RPL34, COMMD9, SGPP2, TSPAN14, QRSL1, GABPB1, ZNF431, SNRPD1, GBP4, ZNF695, GNE, SLC1A5, MYO1F, RAB9A, ABCB5, EDARADD, POLQ, LRRC8B, FOXK1, CAPZA2, BORCS5, MTMR10,
DIS3L, RNF222, OPTN, SF3B1, DDX19B, TEP1, GJD3, PTAFR, USP49, ZNF101, MSANTD4, WDR31

Weak evidence from HITS-CLIP, PMID 24906430 (5):
- BTN3A2 (butyrophilin subfamily 3 member A2)
- CRISPLD2 (cysteine rich secretory protein LCCL domain containing 2)
- PHLDA3 (pleckstrin homology like domain family A member 3)
- RHBDL2 (rhomboid like 2)
- SNX22 (sorting nexin 22)

Weak evidence from HITS-CLIP, PMID 27418678 (4):
CCDC32, APTX, PXMP4, WASF2

Weak evidence from PAR-CLIP, PMID 21572407 (3):
CIC ERC1 ORC6

Weak evidence from PAR-CLIP, PMID 22012620 (1):
PLEKHG4B

Weak evidence from PAR-CLIP, PMID 23592263 (2):
- SLC47A1 (solute carrier family 47 member 1)
- TNFSF14 (TNF superfamily member 14)

Weak evidence from PAR-CLIP, PMID 26701625 (2):
ZNF385A, SFN

Weak evidence from PAR-CLIP, PMID 27292025 (15):
MRPS23, EEF2K, EMC3, PRR23A, PRPF38A, CCDC170, MOGAT3, VWC2, ARSA, GPR161, ORAI2, PUS10, NOL10, MREG, APOBEC3A
